YNL054W-A (SGD:S000007384)
Organism: Saccharomyces cerevisiae S288C
Type: Gene Ontology causal activity model

Annotated activities:
- YNL054W-A has RNA binding [sequence similarity: PMID 9582191]
- YNL054W-A acts in retrotransposition [sequence similarity: PMID 9582191]
Other statements:
- YNL054W-A (located in retrotransposon nucleocapsid) [sequence similarity: PMID 9582191]